One subsystem of OptFlux repository model iAK692, a genome-scale metabolic model of an organism that the file does not name: 4 reactions.

- O2 [extra_organism] <=> O2 [cytosol]. O2uptex, no gene assigned.
- O2pro [cytosol] => O2pro [extra_organism]. O2protex, no gene assigned.
Boundary reactions, extra_organism2, both ways: O2.
Boundary reactions, extra_organism, leaves the system: O2pro.

Subsystem: O2 exchange